2-chloro-2-(2,4-dichloro-5-oxofuran-2-yl)acetate (cpd31945) in ModelSEED biochemistry

formula C6H2Cl3O4, charge -1, mass 244.438; SMILES O=C1OC(Cl)(C(Cl)C(=O)[O-])C=C1Cl; InChIKey SLIIQDRTGIAUJS-UHFFFAOYSA-M

MetaCyc CPD-18478

Consumed in:
- 2-chloro-2-(2,4-dichloro-5-oxofuran-2-yl)acetate => H+ + 2,3,5-Trichloro-cis,cis-muconate (rxn44166)
- 2-chloro-2-(2,4-dichloro-5-oxofuran-2-yl)acetate <=> H+ + Cl- + 2,5-Dichloro-carboxymethylenebut-2-en-4-olide (rxn46372)